JAK/STAT signaling pathway and the selective inhibition of JAK1 by upadacitinib in inflammatory bowel disease
An Analysis of the Effectiveness and Safety of Upadacitinib in the Treatment of Inflammatory Bowel Disease: A Multicenter Real-World Study. Hongzhen Wu, et al. Biomedicines. 2025 Jan;13(1). PMC11761900, F1

The JAK/STAT signaling pathway and the selective inhibition of JAK1 by upadacitinib in inflammatory bowel disease. JAK1, Janus kinase 1; JAK2, Janus kinase 2; JAK3, Janus kinase 3; TYK2, Tyrosine kinase 2; STAT, Signal Transducer and Activator of Transcription; ATP, Adenosine Triphosphate; P, phosphate group

Text mining of the figure suggests these Homo sapiens genes: TYK2, JAK1, JAK2, JAK3
